CCDC186 (chromosome 10 open reading frame 118)
Signalling relations curated in SPIKE. Organism: Homo sapiens.

- Interacts with: PLEKHA5 (Y2H) [PMID 20936779]; SMAD3 [PMID 15527767]